Th17 counteracts the effect of IL6
Correlations between immune response and vascularization qRT-PCR gene expression clusters in squamous cervical cancer. Simone Punt, et al. Mol Cancer. 2015;14:71. PMC4392729, F4

Th17 counteracts the effect of IL6. Of the 27 immunological and 15 vascularization markers analysed, CD3, IL5, IL6, IL17A and VEGFA were most significantly correlated with the clinical outcome of cervical cancer patients. A ‘T cells’ response, indicating the presence of Th1, CTL and Treg cells and represented by blue cells, was correlated with improved prognosis. IL6 and VEGFA, the latter indicative of angiogenesis, were both correlated with poor prognosis. IL6, expressed by both tumour cells and infiltrating immune cells, may directly promote tumour growth, indicated by the interrupted arrow. High IL17 (Th17) and IL5 (Th2) expression were correlated with improved prognosis, specifically relative to IL6 expression. IL6 expression was also correlated with the absence of vaso-invasion, indicated by the blunted arrow on the tumour cell entering the vessel. We have also shown this correlation before for IL-17 protein expression [], suggesting that the IL-6/IL-17 pathway may prevent tumour spread via the blood or lymphatic vasculature.

Text mining of the figure suggests these Homo sapiens genes: IL6, IL5, VEGFA
